Pentose phosphate pathway in Shewanella baltica (strain OS155 / ATCC BAA-1091)

Class: Carbohydrate degradation

Sub-pathway: D-ribose 5-phosphate from D-ribulose 5-phosphate (non-oxidative stage)
Step 1 of 1: Ribose-5-phosphate isomerase A, gene rpiA (Sbal_3293), UniProt A3D7R0, EC 5.3.1.6
  aldehydo-D-ribose 5-phosphate = D-ribulose 5-phosphate [RHEA:14657]
  Function: Catalyzes the reversible conversion of ribose-5-phosphate to ribulose 5-phosphate.
  Evidence for the pathway: by sequence model

Sub-pathway: D-glyceraldehyde 3-phosphate and beta-D-fructose 6-phosphate from D-ribose 5-phosphate and D-xylulose 5-phosphate (non-oxidative stage)
Step 2 of 3: Transaldolase, gene tal (Sbal_1044), UniProt A3D1F5, EC 2.2.1.2
  D-sedoheptulose 7-phosphate + D-glyceraldehyde 3-phosphate = D-erythrose 4-phosphate + beta-D-fructose 6-phosphate [RHEA:17053]
  Location: Cytoplasm
  Evidence for the pathway: by sequence model
